MIR224 (Homo sapiens): relations recorded in Comparative Toxicogenomics Database

MIR224 is affected by Altertoxin II [PMID 28007639]; acrolein [PMID 24812010]; alternariol [PMID 28007639]; boric acid [PMID 34175401]; doxorubicin [PMID 26842497]; formaldehyde [PMID 21147603]; hydrogen peroxide [PMID 26339600]; paracetamol [PMID 29067470]; sodium arsenite [PMID 28972549, 29207610].